purpurea glycoside B (cpd45665) in ModelSEED biochemistry

formula C47H74O19, charge 0, mass 943.09; SMILES C[C@H]1O[C@@H](O[C@H]2CC[C@@]3(C)[C@H](CC[C@@H]4[C@@H]3CC[C@]3(C)[C@@H](C5=CC(=O)OC5)[C@@H](O)C[C@]43O)C2)C[C@H](O)[C@@H]1O[C@H]1C[C@H](O)[C@H](O[C@H]2C[C@H](O)[C@H](O[C@@H]3O[C@H](CO)[C@@H](O)[C@H](O)[C@H]3O)[C@@H](C)O2)[C@@H](C)O1; InChIKey GUXZNBKFWVYHTD-BSRJTRJGSA-N

MetaCyc CPD-22615

Formed in:
- O2 + Reduced flavin + purpurea glycoside A <=> H2O + H+ + Flavin + purpurea glycoside B (rxn57988)
- UDP-glucose + Gitoxin <=> UDP + H+ + purpurea glycoside B (rxn60649)